Set: ZIMMERLI_SAM_NONHOST/UNTREATED-18HPI_DN
Species: Arabidopsis thaliana
Database: PlantGSEA
Description: Downregulated genes for clones selected by SAM analysis-Nonhost/Untreated-18 hpi (TableS3 PubmedID:15546348)
Collection: Literature

Genes (66):
- AGP1 (arabinogalactan protein 1)
- AT1G25390 (Protein kinase superfamily protein)
- AT1G49740 (PLC-like phosphodiesterases superfamily protein)
- AT1G61770 (Chaperone DnaJ-domain superfamily protein)
- AT1G67870 (glycine-rich protein)
- AT1G80040 (ubiquitin system component Cue)
- AT1G80380 (P-loop containing nucleoside triphosphate hydrolases superfamily protein)
- AT2G25260 (Hyp O-arabinosyltransferase-like protein)
- AT2G36240 (pentatricopeptide (PPR) repeat-containing protein)
- AT2G37220 (RNA-binding (RRM/RBD/RNP motifs) family protein)
- AT3G47650 (DnaJ/Hsp40 cysteine-rich domain superfamily protein)
- AT3G54500 (agglutinin-like protein)
- AT4G16630 (DEA(D/H)-box RNA helicase family protein)
- AT4G29905 (uncharacterized protein)
- AT4G33960 (uncharacterized protein)
- AT5G14970 (seed maturation-like protein)
- AT5G19940 (Plastid-lipid associated protein PAP / fibrillin family protein)
- AT5G28750 (Bacterial sec-independent translocation protein mttA/Hcf106)
- AT5G48790 (LOW PSII ACCUMULATION protein (DUF1995))
- AT5G62350 (Plant invertase/pectin methylesterase inhibitor superfamily protein)
- AT5G65950 (trafficking protein particle complex subunit-like protein)
- ATPD (F-type H+-transporting ATPase subunit delta)
- AUX1 (Transmembrane amino acid transporter family protein)
- CA1 (carbonic anhydrase 1)
- CAD9 (cinnamyl alcohol dehydrogenase 9)
- CaS (calcium sensing receptor)
- CRB (chloroplast RNA binding protein)
- DELTA-TIP (delta tonoplast integral protein)
- DRT112 (Cupredoxin superfamily protein)
- EGY2 (ethylene-dependent gravitropism-deficient and yellow-green-like 2)
- emb2726 (elongation factor Ts family protein)
- EMB3113 (Ribosomal protein S5 family protein)
- EXO (Phosphate-responsive 1 family protein)
- FBP (Inositol monophosphatase family protein)
- FED A (2Fe-2S ferredoxin-like superfamily protein)
- GLDP2 (glycine decarboxylase P-protein 2)
- GPX1 (glutathione peroxidase 1)
- HCEF1 (high cyclic electron flow 1)
- HEMA1 (Glutamyl-tRNA reductase family protein)
- HEME2 (Uroporphyrinogen decarboxylase)
- HSFA1D (heat shock transcription factor A1D)
- LHCB2.2 (photosystem II light harvesting complex protein 2.2)
- LIL3:2 (Chlorophyll A-B binding family protein)
- LSM1A (Small nuclear ribonucleoprotein family protein)
- NFS1 (nitrogen fixation S (NIFS)-like 1)
- OEP16-1 (outer plastid envelope protein 16-1)
- PDCB4 (plasmodesmata callose-binding protein 4)
- POM1 (Chitinase family protein)
- PRMT11 (arginine methyltransferase 11)
- PRXQ (Thioredoxin superfamily protein)
- PSAF (photosystem I subunit F)
- PSBQ-2 (photosystem II subunit Q-2)
- PSBX (photosystem II subunit X)
- RPE (D-ribulose-5-phosphate-3-epimerase)
- rpl23 (ribosomal protein L23)
- RPL9 (ribosomal protein L9)
- RPS9 (ribosomal protein S9)
- SEX4 (dual specificity protein phosphatase (DsPTP1) family protein)
- SKU5 (Cupredoxin superfamily protein)
- TCP8 (TCP family transcription factor)
- THIC (thiaminC)
- TIP2;2 (tonoplast intrinsic protein 2;2)
- TLP18.3 (thylakoid lumen 18.3 kDa protein)
- TUA4 (tubulin alpha-4 chain)
- TUB5 (tubulin beta-5 chain)
- UMAMIT8 (nodulin MtN21 /EamA-like transporter family protein)
